Automatic matches of the figure's words to Homo sapiens gene names (unchecked): IL12A, TNF, TGFB3, IL6, TGFB1, TGFB2, IL10, CXCL8, IL12B

Caption: Possible scenarios after dendritic cells (DCs)-Trypanosoma cruzi interaction. DCs may maturate, up-regulating major histocompatibility complexes (MHC) molecule expression and proinflammatory cytokine production, which may stimulate antigen-specific T lymphocyte activation and proliferation to control parasitemia (magenta); or DCs may be manipulated and the resultant low MHC expression together with high regulatory cytokine production may lead to a weak T cell activation, helping parasite establishment (blue). DC deviant behavior pathway could represent a potent immune evasion strategy of virulent T. cruzi strains to successfully set host infection. On the other hand, less virulent T. cruzi strains lack DC modulation capacity, which enables host immune response and parasite control.
Paper: Dendritic Cells: A Double-Edged Sword in Immune Responses during Chagas Disease. Natalia Gil-Jaramillo, et al. Front Microbiol. 2016;7:1076. PMC4943928, F1
Pathway figure: Possible scenarios after dendritic cells (DCs)-Trypanosoma cruzi interaction
